Pathway figure: MT functions and regulation at the presynaptic terminal of Drosophila NMJs
Paper: The Presynaptic Microtubule Cytoskeleton in Physiological and Pathological Conditions: Lessons from Drosophila Fragile X Syndrome and Hereditary Spastic Paraplegias. Felipe J. Bodaleo, et al. Front Mol Neurosci. 2016;9:60. PMC4958632, FIGURE 2
Text mining of the figure suggests these Drosophila melanogaster genes: futsch, Ank2, aPKC, sgg, ab, sv, brp, BicD, dysc

Caption: MT functions and regulation at the presynaptic terminal of Drosophila NMJs. (A) Different pools of MTs at presynaptic terminals of NMJs: Futsch-positive stable MTs and dynamic pioneer MT bundles. At presynaptic terminals, there is a balance between soluble and polymerized tubulin. (B) Futsch-dependent regulation of MT stability at presynaptic terminals. Un-phosphorylated Futsch interacts with MTs and promotes their stabilization. Sgg directly phosphorylates Futsch, detaching it from MTs, hence promoting MT disassembly and synaptic retraction, in a mechanism that is inhibited by the Wnt signaling pathway. The phosphatase calneur counteracts the effect of Sgg phosphorylation. It is also likely that the phosphatase PP2A participates in this mechanism. Ank2 links both MTs and Futsch to the spectrin cytoskeleton, conferring structural stability to the presynaptic terminal. Finally, disrupting the interaction between aPKC and Futsch detaches the latter from the MTs, inducing disassembly. (C) MT interactions with components of the NMJ active zone. Futsch links MTs with Brp and Cacophony at active zones. The active zone protein DYSC regulates the stability of the presynaptic MT cytoskeleton. The recycling of SV depends on the clth-mediated endocytosis of neurotransmitter-depleted SVs in a mechanism involving the MT cytoskeleton, dynein and BicD. Abbreviations: Ank2, Ankyrin 2; aPKC, atypical protein kinase C; BicD, Bicaudal-D; Brp, Bruchpilot; calneur, calcineurin; Clth, Clathrin; DFz2, Drosophila Frizzled-2; dshll, disheveled; DYSC, Dsychronic; PP2A, protein phosphatase 2A; Sgg, Shaggy.
